Regulon: RPH1 regulon
Organism: Saccharomyces cerevisiae S288c
Source: YEASTRACT+ (part 4 of 4)
Targets: 5779 genes: 92 with DNA binding evidence, 5766 with expression evidence, 79 with both
Sign: positive means that the factor raises the gene's expression
Systematic name: YER169W
Product: Rph1p

RNA-seq analysis - WT vs TF Deletion (indirect evidence; PMID 35575476). Strain BY4741. Condition: Overnight cultures grown in YPD medium were diluted to OD600 = 0.05 in 1 L YPD and incubated at 30 °C with 200 rpm shaking to mid-log phase (OD600 = 0.6–0.8). Transcription factor gene deletion. Genes negatively regulated (265):
YMC2, AIM3, LYS2, TPS1, AGP2, TBS1, YPC1, PYC2, PDB1, OM14, RIB5, SAF1, GFD2, HIS4, FUS1, GBP2, YDL218W, YDL199C, INH1, SFA1, ARF2, GPD1, REG1, ARO3, ARO1,
TAF12, HOM2, COQ4, TIM11, SPC110, ARO10, RVS167, PKH1, PSP1, YRF1-1, PRB1, GLY1, VAC8, GLC3, GPA2, YPT31, EDC2, HVG1, GLN3, HOM3, HIS1, RGI1, ALD5, ILV1, PTC2,
MET6, RAD51, AVT6, YCK3, YER152C, DNF1, ADK2, AGX1, PHO4, SAP4, YIP4, ROK1, RAD54, MET13, YGL088W, CGR1, TRP5, DPC29, GSC2, ART5, TPO2, GTO1, XKS1, LSC2, YHL050C,
NEM1, SOD2, ARG4, DED81, ERC1, PIH1, PCL5, PPE1, LAM4, ARO9, YAP1801, PTH1, BAT1, COX5B, FIS1, YIL055C, SYG1, HIS6, BAR1, LYS1, IRC24, GTT1, PEX2, MBB1, TPK1,
YJL163C, PBS2, CPA2, SRY1, RSM22, SDH1, APE1, PHD1, MAE1, PRP40, OSH6, UTH1, RNP1, SDH2, VPS13, UBI4, ISA1, RPL15A, SHM2, ACF2, GID11, TFS1, TOS4, ATG26, TOP3,
DCS1, ACO1, ATG39, PEX30, YLR345W, ATG33, CRN1, DIF1, NDI1, NGL3, PLB1, ERG5, STB2, ARG7, AVO2, ILV2, ADE17, DDR48, YMR181C, CLN1, PRM1, VPS75, ZWF1, YTP1, ATG4,
NNR1, YGP1, ESBP6, YNL115C, LEU4, YNL095C, AQR1, YNL011C, URK1, BUD17, AGA1, POP2, BIO5, BSC5, MDH2, DUF1, MHF1, RIB2, MAM3, ARG1, ERP4, CYT1, PTC5, AZF1, ISN1,
PNS1, GSP2, TUF1, HIS3, RUD3, YPK9, CPA1, MIP1, TEA1, UBC11, GYP5, PCL8, PGC1, TPK2, PEP4, YDC1, PMA2, EAF3, ERV46, CYC3, FUN14, BUD14, ECM21, MRX3, SEC17,
EDE1, RIB1, SCO2, YBR053C, YRO2, MRX18, BAP2, PRY1, YJL070C, MPM1, COQ21, YCL012C, IMP21, ITS2-1, YER175W-A, SOE1, HSX1, RDN5-6, NME1, SNR10, YNL042W-B, EMT1, YOR072W-B, IMT4, SNR40,
SUF11, SUF17, SUF2, SUF8, SUP6, YNCE0016C, YNCG0021W, YNCE0027C, YNCG0022W, YNCL0044W, YNCB0002W, YNCG0020C, YNCH0010C, YNCG0039W, SUF23, YNCP0009W, YNCG0003C, YNCH0001W, YNCP0024C, YNCI0007C, YNCM0025C, YNCG0040C, YNCK0016W, YNCG0028W, YNCN0009W,
YNCO0011W, YNCL0009C, YNCB0015W, YNCG0038C, YNCF0009C, YNCO0008W, YNCD0005C, YNCG0027W, YNCH0015W, YNCP0016W, YNCD0024C, RPR1, ADF1, RDN5-1, YNCL0039W

RNA-seq analysis - WT vs TF Deletion (indirect evidence; PMID 38011998). Strain BY4741. Condition: Cultured in minimal medium (1.7 g/L YNB, 5 g/L ammonium sulfate, 20 g/L glucose, 80 mg/L histidine, 80 mg/L methionine, 80 mg/L uracil and 240 mg/L leucine) with 200 rpm orbital shaking at 30°C, pH 5.5, until the mid-exponential phase (OD600 = 0.6). Transcription factor gene deletion. Genes negatively regulated (2049):
FLO9, NHP6B, PBY1, EXO84, SIF2, YMC2, SND3, CMD1, YSA1, RAD16, LYS2, CBP6, GRS1, TFC1, HSL7, YBR137W, BMT2, MAK5, SUP45, ADH5, ARA1, RPB5, CNS1, AMN1, TOS1,
PEX32, NPL4, SEC66, ECM31, RPS6B, SMP1, RPS9B, RPL21A, PGI1, BEM1, DER1, LDH1, KTR3, FTH1, YBR220C, PDB1, TDP1, YBR225W, MCX1, SLX1, ROT2, SWC5, PBP2, ARC40, VHC1,
AAG1, ERT1, VVS1, ISW1, RRT2, ENP1, HIS7, ARO4, TRS20, MTC4, RCF3, REI1, MRPL37, BIT2, EFM2, UBX7, SSH1, CTP1, VBA2, KRR1, FYV5, MIC10, PRD1, PBN1, KTA1,
ATG22, GRX1, MXR2, STE50, HIS4, BIK1, RNQ1, YCL021W-A, NFS1, ILV6, STP22, RER1, CIT2, RVS161, ADP1, PGK1, CWH43, SRD1, HSP30, PMP1, RIM1, RPS14A, ELO2, PHO87, YCR041W,
IMG1, ACL1, RSC6, THR4, YIH1, TAH1, PAT1, YCR087C-A, ABP1, KIN82, GIT1, SOR2, THI13, AIM6, PHO13, GYP7, MFG1, GCS1, DTD1, NOP6, NHP2, TRM8, GGC1, ARF1, UFD2,
RBS1, MRX19, INH1, PCL9, DLD2, YDL177C, GID12, AIR2, DLD1, PAR32, NRP1, SAS10, RPC53, RPN5, LDB17, COP1, CCT4, CRD1, BPL1, ARF2, STF1, CDC48, HNT1, YDL124W, EXP1,
YFH1, HEM25, ATG20, TRM3, QRI7, GET3, BUG1, RAM1, YDL086W, RPS16B, THI3, RPL31A, IDP1, YDL057W, PSA1, SLC1, LHP1, KNH1, STP4, FAD1, PRP11, NAT1, PUS9, DBP10, PRP9,
ARP2, MRX9, TSC13, NOP1, GRX6, RPT2, YRB1, TRP1, RPL4B, GCV1, DAS2, SES1, RPS11A, NSI1, RAD28, MRH1, LYS14, ARO3, KRS1, BAP3, HEM12, TPI1, CDC34, PST1, EMC10,
YOS9, TGL2, MAK21, OCA6, IPT1, RAD55, SED1, VPS41, RRP8, RRP1, RLI1, UBC13, GRX3, TMN2, TRS85, ALT2, TMA64, VBA4, TRM1, KIN1, INO2, YDR124W, ECM18, ARO1, MTC5,
SAC6, MRX16, TAF12, KGD2, HOM2, SSY1, NBP2, CWC15, SEC1, TRM82, TAF10, CDC37, SUP35, HMO1, UBC1, SAS4, CDC1, PLP1, CCT6, RVB1, CAB5, TCP1, HTB1, HTA1, IVY1,
RTN1, MRPL7, SEC26, YDR239C, AMD2, TRS23, PAM1, SWM1, EXG2, AKR1, PEX10, CIA1, MSW1, PMP3, DPP1, INM2, SRP101, SSD1, ATP5, BFR2, CPR5, SRB7, GIC2, SSF2, IPK1,
OMS1, SWA2, ASP1, MRPL35, UTP4, SKP1, MSN5, MRPS28, YDR341C, HXT7, HXT6, HXT3, SVF1, MRP1, PAL1, YPS7, YPQ2, TRR1, TRP4, TFC6, ESC2, SEM1, ESF1, VPS74, ARH1,
ATP17, ARO10, EFT2, CIN10, RVS167, IAT4, SPT3, RPT3, SXM1, UTP5, HPT1, DFM1, RRP17, YDR415C, RPL12B, DYN2, SNX41, TIF35, PPM1, PPZ2, APT2, YDR444W, RPS18A, YHP1, TSA2,
GUK1, HEH2, PFA5, TFB3, MFA1, RMT2, PKH3, TLG1, PRP3, YDR476C, SNF1, PEX29, KRE2, IZH1, ITR1, LCD1, SAM2, GRX2, YDR514C, SLF1, GRH1, FPR2, YDR541C, YEL073C, DLD3,
YEL068C, HPA3, SIT1, NPR2, PRB1, SOM1, HHY1, PCM1, HAT2, POL5, RPL12A, MAK10, AFG1, VMA8, RML2, GTA1, YEF1, RAD23, MTC7, SNU13, EDC3, GCN4, MIT1, YEA4, WBP1,
IRC22, MNN1, FMP52, NUG1, SEC3, NTF2, PRE1, BIM1, SBH2, PRO3, GAL83, SMB1, CHZ1, YPT31, SAH1, ACA1, CAJ1, PIC2, HIS1, FCY2, RPL34A, HMF1, PCL6, YER076C, SER3,
UTP7, GET2, ILV1, DOT6, PTC2, TRP2, MET6, PUP3, RPS8B, GLE2, KAP123, SLX8, SHO1, SCS2, DSE1, NSA2, LCP5, SAK1, RPS26B, GLC7, YER134C, GDI1, YER138W-A, EMP65, MAG1,
DDI1, FTR1, YER152C, OXA1, MYG1, COG3, YER158C, GCG1, PAB1, DNF1, TMT1, BMH1, PDA1, ISC10, TOG1, YER186C, SNO3, SNZ3, AGP3, DAK2, SWP82, SEC53, OTU1, LAM5, FET5,
ACT1, YPT1, CAF16, STE2, FRS2, IES1, WWM1, SEC4, VTC2, SPB4, DEG1, LOC1, YPI1, RPN11, YFR006W, YFH7, GCN20, MIC19, IOC3, CMK1, YFR018C, ATG18, ROG3, LSB3, HIS2,
RPL2A, RSC8, IRC5, ERJ5, BNA6, RET2, YFR054C, MNT2, HXK2, PDE1, RAI1, GUS1, ADE57, OST5, MTC3, CLG1, KEX1, ARO8, YIP4, COX13, RPS26A, COX4, TPN1, YGL185C, TOS3,
XRN1, ROK1, SUA5, YRB30, YIP5, YGL159W, LYS5, INO80, ARO2, MRF1, GPI10, HUL5, SEC27, CEG1, RPS2, GPG1, PRP43, SNF4, TAF6, NSA1, ARC1, LSG1, VPS45, LIF1, MMS2,
MIY3, KXD1, DBP3, HSF1, YBP2, PKP2, OLE1, TYW3, TIF4632, RPT6, ALG13, RIM8, AGA2, RPL24A, RPL30, CGR1, SCW11, CWH41, TRP5, PIB2, STT3, GET1, CKB1, JAC1, SCL1,
PMA1, COG7, ERP6, EFM5, PEX31, TFG2, PRP18, ECT1, STF2, NMA2, VMA7, DPC29, YGR026W, RPS25A, MSP1, ERV1, IMO32, TIM21, RPL26B, CAX4, ACB1, KSS1, RME1, UFD1, LST7,
ERG25, ADE6, ENV11, UPF3, TOM20, DRN1, VAS1, RRP46, TPC1, ASK10, MDR1, PCP1, GTF1, NOP7, CLB1, YGR111W, SHY1, RPS23A, PPT1, ASN2, PRE9, LSB1, TPO2, VPS62, GPC1,
CCM1, CYS4, PTI1, CHO2, NSR1, TIF4631, GTR2, CLC1, PBP1, TYS1, TFG1, CRH1, HIP1, TDH3, PDX1, ELP2, ADE3, RTA1, RPS0A, GPI1, DIE2, PHB2, YHB1, PEX21, LSC2,
SDA1, BRF1, CPD1, MGA1, RIE1, NOP19, PUP2, ENO1, COQ6, MTM1, RAD2, BUD32, SAY1, FOL2, HUA1, EFG1, RTT102, RNH70, CAB4, CWC22, SCW4, PXR1, YOR1, BGL2, UPA1,
ERV29, ZUO1, ARN2, YHL042W, ARN1, EFM1, VMR1, SBP1, GUT1, WSC4, YHL026C, SNF6, APM2, OTU2, PRS3, YAP3, STE20, MRP4, OSH7, QCR10, TIM10, SOD2, VPS29, ARD1, ARG4,
DED81, YHR020W, RPS27B, MAS2, THR1, PIH1, NCP1, DOG2, CIC1, CUP1-1, CUP1-2, RPP1, PAN5, SSZ1, SSF1, HTD2, DYS1, TRM5, PCL5, OSH3, QNS1, PPE1, PTC7, IPI1, GAR1,
MSR1, HXT4, SFB3, GEP4, KIC1, CDC12, GGA2, YHR112C, APE4, TOM71, LSM12, ECM14, YHR138C, DSE2, MRPL6, TDA11, YAP1801, DBP8, NMD3, ENO2, FMO1, ROF1, STB5, OYE2, GND1,
KOG1, IKI1, GPI16, LNP1, EGD2, NVJ1, RPN10, PPX1, RPS4B, BAT1, IMD2, YIL177C, COA1, UBP7, RRD1, RPL40A, PAN6, SSL2, CCT2, TMA108, RPL16A, RRT14, KGD1, AYR1, SIM1,
QDR2, QDR1, RPI1, NUP159, SEC24, SHQ1, DPH1, XBP1, FMC1, BMT5, PRK1, LYS12, RSM25, YIL092W, ICE2, AVT7, CAB2, AIR1, THS1, SEC28, SPO22, RPS24B, SEC6, EFM4, SNP1,
VHR1, GPP1, RPL34B, PKP1, GVP36, APQ12, TED1, CAP2, BCY1, SSM4, YKE4, TIM44, RPB3, FAF1, RPL2B, YIL014C-A, MNT3, DOT5, URM1, EPS1, BET1, CFD1, SGN1, PAN1, SQT1,
FLO11, MRS1, SEC11, INA22, MND2, YVH1, DAL2, LYS1, NRE1, IRC24, HYR1, GTT1, YPS6, YIR042C, YJL225C, REE1, PEX2, NUC1, YJL206C, PRP21, PHO90, UBP12, RPS22A, ATP12, RPL17B,
CPS1, ERG20, FMP33, PIR5, HSP150, CIS3, INO1, RPA34, IDS2, SFH5, TIF2, AIM23, PBS2, LSM1, MTC1, ALB1, RPE1, NCA3, MDV1, UTP10, PAM16, GSM1, GSH1, LSB6, CHS6,
SAP185, PHS1, APS3, TPH3, CCT3, VTC4, NOP9, CCT8, PRE3, AVT1, MPP10, SAG1, APL1, SUI2, TDH2, TMA22, ESS1, BNA1, CPR7, PET191, GEF1, URB2, NUP85, POL32, UTR1,
ISY1, OSM1, RAD7, YJR056C, CDC8, MNN14, CCT5, YAE1, RFC2, HAM1, LIA1, NPA3, OPI3, MOG1, HOC1, YJR084W, FIP1, YJR096W, YUH1, URA8, SOD1, ADO1, ECM27, LIH1, CPA2,
PXP2, ATP2, RPS5, MNS1, XPT1, SGM1, MCM22, TIM8, HOM6, HIR3, IPA1, YJR142W, PMT4, MGM101, RPS4A, HMS2, BAT2, DAN4, YJR154W, AAD10, THI11, SOR1, YKL222C, MCH2, FRE2,
SRY1, URA1, OXP1, DOA1, SAC1, EMC3, ADD66, LOS1, YKT6, ACP1, HYM1, PXA2, ASH1, SPE1, LOT5, FAS1, PRS1, RPL17A, TPO5, SNU114, MRPL38, MCD4, PIR1, PIR3, YKL162C,
KDX1, ELF1, APE2, RSM22, GPM1, NNR2, MCR1, RPT1, LTV1, PMU1, PGM1, YPK1, SRP21, SBA1, KTI12, HAP4, GFA1, APE1, MTC2, CWP2, MDH1, HOT13, PSG1, LHS1, NUP100,
YET1, MNR2, FBA1, TMA19, DEF1, MDM35, SFK1, CSE4, DCW1, YKL033W-A, MAE1, TCD2, GPX1, MFI2, ARC19, MRT4, RPL14A, DID4, VPS1, FOX2, PRY2, YPT52, YKR018C, IRS4, VPS51,
NTR2, RQT4, GCN3, BCH2, DID2, CAF4, UTH1, NAP1, FMP46, MRS4, TIF1, PAM17, YKR070W, ECM4, MTD1, RPF2, HBS1, MRPL20, PRP16, SRP40, RPL40B, ESL2, PCK1, SKG1, GEX2,
PAU18, YCT1, YLL053C, AQY2, FRE6, COF1, LDB18, YBT1, RPL8B, PRP19, HIF1, DPS1, BPT1, DRS1, MMM1, DNM1, NOC3, CMS1, RLP24, BRE2, MEU1, IRC25, ADE16, RPL15A, SMF3,
COX12, AFB1, TRX1, YLR046C, IES3, ERG3, SHM2, REX2, SND2, SPC3, FYV7, XYL2, LAM6, RFU1, BUD20, SIC1, EMP46, EMP70, ARP6, SMC4, GAA1, XDJ1, ERG27, LCL2, SEN2,
REX3, AHP1, CCW12, TML25, SRN2, YPS1, YPS3, YLR126C, APC2, DCN1, ZRT2, USB1, CKI1, TIS11, RKM5, NHA1, PUT1, DPH6, ACF2, RMP1, SPE4, SMD3, STM1, ACS2, ASP3-1,
ASP3-2, ASP3-3, ASP3-4, SEC10, APS1, DPH5, CBF5, YLR179C, VTA1, RPL37A, EMG1, MDL1, HCR1, NCW2, NMT1, PWP1, NOP56, PBA1, HMX1, ENT2, HRD3, SEC13, PNP1, FRE1, COA4,
RSA3, CDC42, BNA5, LIP2, VPS34, CSC1, ARV1, GPN3, RCK2, YEF3, YLR257W, GSY2, SMD2, DBP9, CTS1, RPS30A, SEC72, GSP1, YLR297W, ECM38, EXG1, HRI1, UBC12, TAD3, CWC24,
PEX30, NMA1, RPS25B, NUP2, VRP1, RPP0, FKS1, GAS2, YLR345W, KAP95, ORM2, NIT3, LUG1, TAL1, ATG33, ADE13, DCR2, STE11, ARC18, ELO3, STP3, SEC61, VAC14, REH1, STE23,
CCW14, ART10, CST9, COX8, DUS3, RPL31B, UTP21, BER1, PUN1, CDC73, YLR419W, URA4, RPN13, MAG2, CRN1, ATG23, IMD3, TSR2, LSM3, MRPL4, SEC39, RPS1A, SIR3, FPR4, HMG2,
LEU3, RIF2, NBP1, ERO1, NGL3, NAB6, COQ5, URA5, SEC65, CUE4, ARG81, TAF13, YML096W, GIM5, UTP14, PRE8, UFO1, ALO1, CFF1, CPR3, BET5, FPR3, RPL6A, ERV41, ORC1,
RPS1B, MFT1, SPC2, CYB2, GAL80, YMD8, AMD1, RAD52, NDC1, RCF1, USA1, TSA1, RPS17A, TAF11, TRM9, UBX2, ERV25, MVP1, PLB1, CLU1, BUD22, SOK2, MAC1, UBC7, PEX12,
RSF1, EIS1, YET2, ARG80, MCM1, ERB1, FAR3, STV1, AAC1, FET3, ARG7, UBX4, ABF2, SDD2, NAM7, ISF1, ADH3, VBA1, YTA12, SNO1, SNZ1, MTG1, YMR099C, SPG4, ILV2,
EUC1, YMR114C, ASI1, ADE17, NCW1, PKR1, DLT1, ECM16, RRB1, GID8, GAT2, CIN4, RIM11, NDE1, TIF34, YIM1, MRPS8, YMR158C-A, PAH1, DDR48, FPY1, RGM1, MRPL24, ICY1, CLN1,
ERG12, EFR3, CEF1, SCJ1, GUA1, ESC1, ERG8, FSH2, MRE11, MRPL44, TAF7, MTF1, RRP5, TRI1, RNH1, TAF9, DFG5, RNT1, YHM2, RPL20A, COA6, FAA4, GTO3, YMR253C, GFD1,
ROY1, TMA23, URA10, ZDS1, BUL1, DSK2, FCP1, AEP2, RIT1, NGL2, MRPL33, HSH155, ABZ2, HAS1, HER2, JNM1, PRC1, ATM1, ADH2, UBP15, SCW10, GAS1, PSE1, NIP1, UPA2,
GLC8, ELP6, PRE5, YMR315W, DIA1, ADH6, YMR321C, SNO2, SNZ2, THI12, EGT2, KRE1, ABH1, PFS2, PHA2, ATP11, DAL82, ZIM17, KRI1, MCK1, MRPS18, RIM21, PUS4, MID1, CUS2,
WSC2, ERG24, BOR1, GOR1, SEC2, ALP1, LYP1, SIP3, FOL1, GIS2, MPA43, RPA49, CRS1, VPS75, ZWF1, NAR1, LAP3, SIN4, URE2, JJJ1, ATG4, ADE12, MGS1, PPN2, SSB2,
YNL208W, NNR1, YNL190W, UBP10, IPI3, PBR1, RHO5, NOP13, FMP41, IBD2, RIA1, RPL42A, YGP1, NSG2, RPC31, PGA2, ALF1, LSM7, MFA2, YNL140C, THO2, NAM9, EAF7, FPR1, YNL134C,
KRE33, CPT1, NMA111, DBP2, NOP15, LEU4, RAS2, PHO23, APP1, NST1, SNN1, END3, TPM1, MLF3, LAT1, RPL16B, GCD10, NOP2, YNL058C, POR1, VAC7, SFB2, ALG11, YIP3, GPI15,
BCL1, HHT2, HHF2, SAM50, EFM6, RCM1, HDA1, ARK1, PUB1, PBI2, PYP1, MRP7, RLP7, CIT1, RPC34, VPS27, TIM23, RCF2, MRPL50, MPP6, SEC12, BUD17, PPG1, HUB1, EGO4,
MRPS12, COQ2, TRM112, ESF2, HOL1, BIO4, MNT4, PUL4, DSE4, COS10, PAU6, BDS1, YOL163W, CSS3, ENB1, HPF1, NOP8, CDC33, BSC6, ALR1, VPS68, TRM11, SMF1, RPS19A, RPL18A,
MCH4, MDY2, INO4, YOL107W, NDJ1, ITR2, IZH4, SDD3, WRS1, COQ3, TRM10, MPD2, ADH1, ATG34, ATG19, REX4, ATP19, BRX1, YOL075C, RTG1, INP54, MET22, PRS5, ARG1, YOL057W,
PSH1, GSH2, PSK2, NTG2, NGL1, RPS15, RPP2A, PRE6, SIL1, YOL029C, YAP7, MDM38, TSR4, TOS7, TLG2, CMK2, HRD1, RCL1, MDM12, COQ10, CSI2, RPB11, IZH2, ALG6, UTP23,
SGT2, SLG1, RTS1, YOR015W, ROD1, HMS1, CKB2, GLO4, CUE5, RAT1, NOB1, LPL1, SLD7, CKA2, RPL3, ALG8, VPS5, GYP1, OST3, TCB1, VPS21, PTC5, RKI1, YOR097C, RAS1,
OST2, PIN2, YOR105W, INP53, RPO31, RPT5, RIO1, GCY1, LEO1, RGA1, YOR131C, VPS17, EFT1, BAG7, IDH2, RUP1, LSC1, THI80, SMP3, SME1, DDP1, GET4, SEY1, LCB4, MED4,
ALE1, HEM15, GAC1, SYC1, LAS17, SER1, IES4, MCA1, MRM1, HIS3, GEP3, NOC2, RET1, NPT1, STE4, SAS5, AIM41, RUD3, RFC1, ODC2, MGE1, KIN4, DFR1, ABP140, MET7,
PUS7, SRL1, CLP1, TUM1, TMA16, RPT4, DSE3, YTM1, MOD5, PLP2, YOR289W, RPS10A, RRS1, YOR296W, RRG7, NOP58, RPL20B, SFG1, COT1, PMT3, LDB19, PRO2, SNC2, SCD5, VMA4,
ALA1, KRE5, TEA1, YOR338W, RPA43, RPA190, YOR342C, TYE7, REV1, PYK2, TFB6, GDS1, HAP5, PRE10, MRS6, GDH1, RDR1, FRE3, FIT2, FIT3, FRE5, YOR385W, YOR389W, ERR1, ERR2,
YPL278C, YPL277C, SAM4, ATP15, DIP5, FUM1, YPL257W, CLN2, RPL36B, YPL247C, RBD2, HUT1, SUI3, RVB2, SSO1, FAS2, NEW1, MMT2, RPL1A, SAR1, BMS1, SRP72, TYW1, HRR25, AFT2,
APL5, RSA1, NAB3, MF(ALPHA)1, UIP4, MRN1, RTC6, TRE1, SPT14, MRPL40, OYE3, SVS1, BEM4, CDC60, AIM44, TGS1, PRM4, PEP4, RRD2, NOP53, KES1, RPL33A, COX11, RPL5, SPO19,
RNY1, GDE1, YPL108W, DPC25, ELP4, INA17, MGR2, MSY1, PNG1, EEB1, SEC62, SSU1, RPS6A, YDC1, ELP3, BRO1, RPL21B, GPI2, UBP16, MUK1, HTC1, VPS28, TIM50, CAM1, ELC1,
NOP4, EGD1, YFS1, PHO85, SUV3, ERG10, RMI1, MET12, RAD1, ULP1, VTC3, HST2, CIP1, MRPS16, RET3, RQC2, NCR1, PDH1, AIM45, ICL2, REC8, HAA1, RPA135, MRX21, CMR3,
YPR015C, TIF6, MCM4, ATP20, AGC1, YOP1, GLN1, ERV2, TIF5, RPL43A, MSF1, MAK3, YMC1, SPE3, NOT5, MRL1, DIB1, ASA1, SUA7, SRP54, YPR089W, ASR1, TMH18, MRPL51, PRE2,
RPN7, ALE2, MRI1, CTR1, YLH47, RPS23B, LOA1, TAZ1, RRP15, NOC4, ASN1, TPO3, KRE6, GPH1, ORC4, TIF3, MET16, JIP5, PRP4, DPM1, ATG13, MLC2, OPT2, YPR195C, SGE1,
GDH3, CNE1, BOL1, GCV3, CYC3, CDC19, FUN12, POP5, MAK16, FUN26, CCR4, ATS1, TPD3, SYN8, CYS3, SPO7, FUN14, ERP1, BUD14, ADE1, UIP3, MIX23, PKC1, SFT2, ROX3,
RPL32, SCS22, MAP2, MRP21, AVT5, ALG3, YBL081W, ILS1, RPS8A, PRS4, UBP13, SKT5, YEL1, IAI11, PTC3, YBL055C, TOD6, SEC17, MOH1, RRT1, EDE1, FUI1, PRE7, YBL029W, PIM1,
RFT1, APN2, PEP1, FUS3, SCT1, HIR1, LDB7, HTA2, HTB2, ECM15, UGA2, HHF1, HHT1, IPP1, MNN2, POA1, OLA1, ETR1, CDS1, EDS1, CSG2, ATP3, QDR3, TCM62, ZTA1,
FMP23, YRO2, PRP6, UBP14, TRM7, YBR062C, TIP1, BAP2, TAT1, HSP26, ECM33, RPG1, SEC18, UBC4, MIS1, RPL19A, YBR085C-A, GWT1, EXO70, ARP4, SCP160, PRY1, PRY3, JEM1, ARG2,
UTP18, YJL068C, BIT61, TIM54, TDH1, MTR4, UBX6, RTT101, AIM22, NSP1, IRC18, SNX4, TAD2, HCA4, BET4, MAD2, ECM19, YAR009C, YBR219C, COQ21, YCL019W, YCR024C-B, YDR034C-D, YBL005W-B, PCC1,
YDR098C-B, YDR098C-A, YDR170W-A, YDR210C-C, YDR261C-C, YDR316W-B, YDR316W-A, YDR365W-B, YDR365W-A, LYS20, YDR524C-B, YER160C, IMP21, YER078W-A, YER138C, YER137C-A, YER159C-A, YFL002W-A, YGR161C-D, YFL041W-A, YGR027W-B, YGR038C-A, YGR038C-B, YAR010C, YGR027W-A,
YGR161C-C, YJR027W, YJR028W, DPI8, YJR026W, YLR157C-B, YKL183C-A, LYS21, YLR035C-A, YLR157C-A, YLR227W-B, YLR227W-A, YLR256W-A, YLR285C-A, YLR342W-A, YLR361C-A, YML045W, YML039W, YML040W, YMR045C, YSF3, YNL284C-A, VMA9, YNL284C-B, YNL054W-A,
KSH1, YOL103W-B, YOL103W-A, YOR142W-B, YOR142W-A, YOR343W-B, YPL257W-A, YPL257W-B, YPR158C-D, YPR137C-B, YPR137C-A, YPR158C-C, YPR158W-A, YBL005W-A, YBR012W-A, SNR128, YJL077W-B, YJL047C-A, SNR50, SNR51, SNR79, SUS1, YBR012W-B, YDR210C-D, YDR210W-B,
YDR261C-D, YDR261W-B, YFL002W-B, YGR161W-A, YGR161W-B, YHR214C-B, YHR214C-C, YJR029W, YLR410W-B, YML045W-A, YMR046C, YMR050C, YMR051C, YNL054W-B, YOR192C-B, YPR158W-B, YNCN0008C, YBL100W-B, ADF1, YLR146W-A, YPR170W-B, YHR054C-B, YHR052C-B, YJR107C-A

RNA-seq analysis - WT vs TF Deletion (indirect evidence; PMID 38011998). Strain BY4741. Condition: Cultured in minimal medium (1.7 g/L YNB, 5 g/L ammonium sulfate, 20 g/L glucose, 80 mg/L histidine, 80 mg/L methionine, 80 mg/L uracil and 240 mg/L leucine) with 200 rpm orbital shaking at 30°C, pH 5.5, until the mid-exponential phase (OD600 = 0.6). Transcription factor gene deletion. Genes positively regulated (2137):
TIM12, MMS4, FES1, VID24, MUD1, MRPL36, TPS1, OPY1, SHE3, CCZ1, AGP2, CKS1, MEC1, YBR138C, ATG42, MRPS9, YSW1, TBS1, APD1, SPP381, SLI15, ICS2, EXO5, ARL1, UBS1,
SSE2, SMY2, SWD3, FZO1, DTR1, YPC1, YBR184W, MBA1, PCH2, NTC20, TAF5, KTR4, MCM7, DUR12, ERV15, AME1, SDS24, YBP1, PCS60, OM14, DAD3, ABD1, PRP5, THI2, YBR242W,
ALG7, GPX2, SPO23, DUT1, SRB6, POP4, SHG1, YBR259W, RGD1, SHM1, HSM3, RIF1, PAF1, DUG2, MRPL27, YBR284W, APE3, YBR287W, SNF5, BSD2, SUL1, PCA1, MAL33, MAL31, MAL32,
PAU24, COS2, HMLALPHA2, CHA1, VAC17, MRC1, KAR4, APA1, SPS22, POF1, EMC1, MGR1, YCL042W, GLK1, GID7, SRO9, LSB5, FUS1, HBN1, FRM2, KCC4, BUD3, SGF29, LDB16, PGS1,
YCL001W-B, YCR001W, MRPL32, YCP4, YCR006C, SAT4, POL4, MAK32, PET18, HTL1, SLM5, YCR025C, FEN2, SYP1, RBK1, MATALPHA2, TAF2, RRT12, ARE1, CTR86, HCM1, RAD18, SED4, ATG15, SSK22,
SOL2, ERS1, FUB1, AHC2, TUP1, YCR085W, FIG2, MSH3, CDC39, OCA4, HMRA2, RDS1, MPH2, AAD4, LRG1, ADY3, YPD1, OST4, BRE4, PTP1, SHS1, WHI4, HBT1, FMP45, YDL218W,
RRI1, PRR2, SHR3, YDL211C, CWC2, GLE1, ACK1, MRPL11, YDL199C, SNF3, PPH22, YDL186W, GLT1, UGA3, SFA1, CDC9, ENT1, DHH1, YDL159W-A, STE7, CMR1, CLB3, MSH5, RPO21, SCM3,
RGT2, SRF1, YDL129W, VCX1, PCL2, UBP1, NUP84, YDL114W, TMA17, YDL109C, PHO2, NSE4, DUN1, SNU23, PMT1, PMT5, UBX3, NUR1, ASM4, YDL085C-A, NDE2, SUB2, MRK1, RXT3, BDF2,
CBS1, PEX19, UBC9, SIT4, NPC2, MRP10, BSC1, GPR1, MPS1, RTK1, DIA3, GPD1, GPM2, RPN4, OSH2, SLX5, YDL012C, PTC1, MCD1, RMD1, RCR2, RAD57, MAF1, SOK1, SNQ2,
PSF1, ATG31, VPS54, MIX14, ENA5, ENA2, ENA1, RSM10, YDR042C, NRG1, HEM13, VMS1, DBF4, YDR061W, RRG1, DOA4, FMP16, PAA1, SNF11, TPS2, PPH3, SHU2, STN1, SLU7, VTC5,
ILT1, DNF2, MSH6, STE5, SPO71, FOB1, PDS1, YDR114C, FIN1, RGP1, PEX7, MKC7, SWI5, NUM1, CTH1, GIR2, ENT5, RPA14, YDR157W, HSP42, ARG82, NGG1, SDH4, CSN9, NVJ3,
SCC2, SND1, HST4, MSS116, REF2, SPC19, RAV2, COQ4, UME6, MSS4, UPC2, SPR28, MFB1, GTB1, YDR222W, SIR4, PCF11, HEM1, SNU56, MNN10, VHS1, YDR248C, YDR249C, BTT1, MET32,
CHL4, CTA1, RKM4, HSP78, YDR262W, DIN7, GLO2, DON1, YDR274C, MTH1, RRP45, PHM6, GCN2, ZIP1, RTT103, HRQ1, HDA2, PRO1, CFT1, TFB1, PIB1, RAD34, HIM1, TIM11, PEP7,
YCG1, YSP2, PEX3, RQC1, SWR1, YDR338C, YDR344C, ATP22, SPC110, GGA1, YPR1, DXO1, FRQ1, PHO92, BCS1, YRA1, SAC7, SHE9, DIT2, DIT1, MRP20, TRS120, SIZ1, STE14, ERD1,
HKR1, SIP1, CYM1, NPL3, GPI17, ECM11, ADA2, TOM1, MRPL28, STP1, SPP41, UGO1, TRS31, SNM1, DIG2, PHO8, VPS52, RIB3, PAC11, PKH1, SEC20, PLM2, GIN4, GNP1, SMT3,
SDH7, EMI2, EUG1, URC2, SPS2, SPS1, API2, HLR1, KRE28, FIT1, STL1, PAD1, FDC1, IRC4, YRF1-1, YEL077C, YEL075C, RMD6, HXT13, AVT2, CIN8, SDD1, TCA17, GLY1, IES6,
UTR2, MCM3, ECM10, VMA3, RIP1, YEL023C, GEA2, PXP1, MMS21, GTT3, YEL014C, UBC8, YEL008W, GIM4, PAC2, TIR1, PRP22, HEM14, AFG3, SPC25, ISC1, RPN3, SRB4, YAT2, FIR1,
ZRG8, EDC2, ARB1, HVG1, YER039C-A, GLN3, YEN1, MXR1, MEI4, SAP1, ISD11, TPA1, RSM18, JHD1, CEM1, GPP2, ICL1, MOT2, ARG56, VTC1, ALD5, PTP3, YER079W, AIM9, YER084W,
LDM1, SBH1, RAD51, SHC1, UBP9, AST2, SSA4, RTT105, MAM1, GLO3, YCK3, RSP5, PMD1, COX15, LSM5, SCC4, BUR6, CCA1, RPH1, BRR2, GRX4, ECM32, DMC1, FAU1, YER188W,
YER189W, YRF1-2, YFL066C, YFL065C, YFL064C, COS4, EMP47, RGD2, YFL040W, TUB2, RPO41, MOB2, RPL22B, MIL1, RIM15, HAC1, EPL1, BUD27, MDJ1, YFL015C, SMC1, MSH4, NIC96, SAD1, GSY1,
ECO1, CDC14, PTR3, MET10, RRT5, QCR6, PHO4, YFR035C, OSW7, SAP155, IRC6, CNN1, RMD8, PRE4, PAU11, VEL1, ADH4, ZRT1, HFM1, RMR1, ZIP2, BRR6, RTF1, TAD1, KAP114,
DOC1, HAP2, EMC4, YGL230C, SAP4, SHE10, VRG4, SDT1, COG1, EDC1, MDM34, KIP3, SKI8, VAM7, NCS6, MIG2, CHC1, GCN1, HOS2, IME4, CDC55, MND1, YGL176C, SAE2, NUP49,
SPO74, CUP2, RAD54, SUT1, AIM14, RCK1, ARI1, NUT1, RRT6, TIP20, YGL138C, PCL10, ITC1, SNT2, RSM23, CWC23, SOH1, MET13, MON1, COQ8, YGL118C, SLD3, CUE3, YGL108C, RMD9,
MLC1, VPS73, RPL28, YGK1, USE1, PAN2, MF(ALPHA)2, YGL088W, MAD1, LCL3, GUP1, SCY1, YGL081W, MPS2, RPB9, SGF73, ALG2, MRH4, PUS2, RAD6, GEP7, PRM8, MST27, DST1, HEM2,
OCH1, PNC1, MIG1, ALK1, BIL2, PDR1, MPO1, LEU1, BRP1, SWC4, CUL3, SEC9, MCY1, SNU71, YGR018C, THG1, YGR035C, ORM1, NQM1, TAM41, TFC4, SCM4, YGR050C, MCO32, YGR054W,
MUP1, RSC1, SPR3, COX18, SPT4, VHT1, GID10, ART5, ROM1, SMD1, PEX8, PAC10, YGR079W, GCD2, MRP13, RPL11B, PIL1, PDC6, NNF2, VOA1, CLB6, CLD1, YGR117C, NUP57, VSB1,
YGR126W, SYF2, FHN1, PHB1, CAF130, CBF2, BTN2, THI4, NAT2, MRPS35, PEX35, PUS6, ERG1, ATF2, OKP1, RNR4, QCR9, UBR1, XKS1, FYV8, PMT6, YGR201C, YCH1, TDA10, MVB12,
TRX2, YGR210C, ZPR1, SLI1, RSM27, CCH1, CRM1, TOS2, PET54, HSV2, AMA1, SMI1, BNS1, NAS6, PHO81, MIC26, YAP1802, MPC3, YGR266W, YTA7, BIO2, IMA1, MAL11, MAL12, PAU12,
COS6, YRF1-3, YHL049C, PAU13, YHL041W, CBP2, GOS1, ECM29, OCA5, SPO11, AIM17, ETP1, YHL008C, YHL005C, RPL14B, LEU5, GPA1, STP2, TDA3, DIA4, SPO13, ECM12, YHR022C, MYO1, VMA16,
YHI9, RRM3, ERC1, YHR033W, PUT2, RRF1, MSC7, YHK8, FSH1, SMF2, YHR054C, RSC30, CPR2, MED6, FYV4, GIC1, RRP3, NMD2, YHR078W, SAE3, KSP1, STE12, NAM8, RTC3, YNG2,
AHT1, HXT5, TRA1, SBE22, GRE3, YPT35, TRR2, UBA4, BZZ1, COX23, CIA2, NDT80, ANS1, FUR1, SPL2, ARO9, SPS100, YHR140W, CHS7, RPC10, PEX28, MTC6, SPO16, RTT107, PEX18,
DNA2, PRP8, THP2, YHR173C, SVP26, RGD3, SSP1, PFS1, SMN1, SET5, YHR210C, YHR218W, YHR219W, IMA3, CSS1, SOA1, POT1, BNR1, AIM20, GUT2, MLP2, SLN1, NDC80, REV7, TPM2,
VHS2, FKH1, ASG1, RHO3, POR2, SDP1, HOS4, COX5B, HPM1, YIL108W, PFK26, MOB1, SLM1, YIL102C, SGA1, YIL086C, KTR7, SDS3, RCI37, HOP1, RNR3, YRB2, YIL060W, YIL055C, YIL054W,
NEO1, MET30, AGE2, CBR1, PRM2, CST6, CKA1, ULP2, EMA17, IRR1, YIL012W, FAA3, INP51, MPH1, IST3, EGH1, DSN1, STS1, GAT4, VLD1, RPR2, YIR016W, MET28, DAL1, DCG1,
DAL7, DAL3, IMA4, IMA5, YJL213W, LAA1, ECM25, MBB1, ELO1, CDC6, SOP4, RPS14B, SWE1, MNN5, ATG36, MNN11, RBH1, SWI3, TOH1, ASG7, TPK1, YJL163C, FAR1, SSY5, FBP26,
DAS1, ROQ1, IRC9, YAK1, RPB4, YUR1, GLG2, LCB3, YJL132W, SPT10, YJL118W, CCT7, GZF3, PRM10, YJL107C, IME2, SET4, BCK1, YJL027C, RNR2, RRN7, PET130, BBC1, MPS3, CTK2,
OST1, POL31, MET3, PEX39, YJR015W, ILV3, REC107, SSC1, TAH11, ANB1, BFA1, PTK2, NTA1, RPA12, TOR1, CDC11, BNA2, YJR079W, AIM24, STE18, EMC2, BIR1, GRR1, BUD4, IME1,
SFC1, YMR1, RSM7, YJR115W, STE24, RSF2, STR2, NMD5, MET5, IML1, YJR146W, MPH3, COS9, STE6, CBT1, TOR2, MNN4, PTK1, MST1, SDS22, FAT3, COY1, LST4, ZRT3, NNK1,
DBR1, SDH1, AVT3, MRP8, SDH3, TGL1, MRPL31, OCT1, RCI50, SHE2, MYO3, SSH4, OAC1, PRR1, RAD27, ABF1, SLD2, YKL107W, AAT1, YKL097C, CWP1, YJU2, YJU3, MBR1, BUD2,
YKL091C, MIF2, SRX1, VMA5, AAN1, STB6, YNK1, MPE1, TOA2, NUP120, OAR1, ELM1, ANR2, PRI2, MMO1, PHD1, SPC42, NFU1, UGP1, TUL1, TTI1, PAN3, URA6, SKA1, CDC16,
SPT23, CCE1, AUR1, MET14, PAP1, OSH6, YKR005C, MEH1, RSC4, TOF2, YKR015C, MIC60, DBP7, RPC37, SET3, GMH1, SPC34, KAE1, GAP1, UIP5, YKR045C, YSR3, GLG1, UTP30, KTR2,
CCP1, BET3, MET1, YKR073C, YKR075C, MSA2, NUP133, TGL4, PXL1, UBP11, SIR1, FLO10, VBA5, YLL067C, YLL066C, MHT1, MMP1, GTT2, HSU1, RNP1, FPS1, SDH2, VPS13, UBI4, IRC19,
RRT7, FRA1, TPO1, HSP104, PAU17, SSA2, POM33, SPA2, KNS1, COX19, PUF3, SOF1, COX17, SPO75, YLR001C, THI73, SSK1, NSE1, YLR012C, GAT3, POM34, PSR2, YEH2, SDO1, IZH3,
UBR2, SED5, AAT2, YLR030W, YLR031W, RAD5, RSC58, YLR036C, PAU23, NFG1, STU2, MLO50, EMA19, OSW2, SPT8, BMT6, RPL10, FMP25, BOS1, GAL2, SRL2, GIS3, IOC2, KIN2, CHA4,
APC9, CDC45, REA1, YLR108C, YLR111W, YLR112W, ACE2, PDC5, SLX4, GID11, RNH203, SHH4, UPS2, IDP2, YLR177W, TOS4, ATG26, MMR1, UPS1, COQ9, MSS51, CLB4, ATG38, TUB4, CRR1,
CCC1, IFH1, UCC1, YLR225C, BUR2, ECM22, TOP3, THI7, MAP1, SSP120, SYM1, NDL1, YLR255C, HAP1, HSP60, RED1, DCS1, PUT7, ECI1, YLR296W, CDA2, ATG39, MRPL15, SPH1, TMA10,
REC102, BUD8, ILV5, RSC2, YLR358C, NMD4, GRX8, MDM30, VID22, PSY3, FBP1, CTF3, SWC7, VPS33, SKI2, BDF1, SFP1, SEI1, BLS1, YLR415C, VPS36, DCK1, ECM30, DIF1, CAR2,
GMC2, VMA6, FMP27, PDP3, YLR456W, YLR462W, YLR464W, YRF1-4, YRF1-5, YML133C, COS3, YML131W, COX14, RSC9, ERG13, TUB3, PHO84, YML122C, GTR1, NDI1, YML119W, ATR1, BUL2, ZDS2, YML108W,
NUP188, CAC2, TSL1, RPM2, AIM33, TUB1, YML083C, YML082W, ATP18, TDA9, WAR1, COG8, DAK1, SMA2, TEM1, NTE1, HUG1, SML1, CMP2, IMD4, YML053C, SUR7, PRM6, RRN11, VPS71,
SRC1, YML6, YML018C, PSP2, PPZ1, RAD33, ERG6, MIN4, GIS4, GLO1, YPT7, CDC5, MIX17, AIM34, YMR007W, ERG5, PEX9, MRPL3, CSI1, HOF1, ARP9, MIH1, MSN2, CCS1, ARA2,
IOC4, NUP116, CSM3, STB2, SAM37, RNA14, KAR5, AVO2, NAT4, MOT3, PDS5, VPS20, CTF18, YMR084W, YMR090W, NPL6, UTP15, CTF13, MUB1, SRT1, YKU80, HFD1, SPC24, RPL15B, YMR122C,
SAS2, POM152, REC114, ERG29, SIP5, YMR141C, FDO1, LDO45, LDO16, SWP1, IMP1, NUP53, INP2, MME1, CEP3, ALD3, ALD2, EAR1, HOT1, SPT21, CTL1, SSO2, RTP1, HSC82, MRPS17,
GCV2, SPG5, GYL1, RPL36A, YMR196W, VTI1, CIK1, ROT1, ERG2, TOM40, INP1, PFK2, YMR206W, MGL2, SKY1, FMP42, PEP5, FUS2, CUS1, PET111, TPS3, SAP30, YMR265C, RSN1, SCS7,
ATR2, CAT8, GPI12, TDA1, LCB1, LIP1, DYN3, YME2, FKS3, TGL3, YMR317W, YMR320W, YRF1-6, AAD14, RPD3, PFA3, VNX1, HXT14, EMW1, RFA2, BXI1, YPT11, RPL18B, TRF5, RFC3,
PRM1, CAF120, MET2, TOF1, PDR17, YIF1, POL2, ORC5, RTC4, TEX1, NRD1, CWC25, SLA2, KEX2, BNI4, ELA1, RAP1, PEX17, MER1, RTT106, GCR2, WHI3, SLZ1, YNL193W, DUG3,
NPR1, APC1, BNI5, YNL165W, ASI2, PGA1, IGO1, YNL143C, MEP2, FYV6, TOM22, NRK1, SPC98, ESBP6, MRP35, TOM70, DCP2, MLS1, DMA2, YNL115C, RPC19, CYB5, YNL108C, YAF9, INP52,
MET4, POL1, YNL095C, RHO2, SAL1, PMS1, SWS2, EOS1, NIS1, APJ1, RNH201, FKH2, RPL9B, AQR1, YDJ1, MTQ1, ARP5, COX5A, COG5, SLM2, COG6, BDP1, IDH1, NCE103, YNL033W,
SSN8, SPO1, YNL011C, ASI3, SIS1, LST8, PET8, DOM34, SWM2, NRM1, PRP2, URK1, PHO91, YNR014W, ATP23, YNR021W, SNF12, CPR8, ZNG1, ABZ1, SOL1, ARC35, DBP6, ZRG17, MRX15,
FPK1, YNR048W, POP2, FRE4, YNR061C, PUL3, YNR064C, YNR065C, YNR066C, BSC5, YNR071C, HXT17, YNR077C, IMA2, ZPS1, FRE7, GRE2, DCP1, PEX11, PSF3, RRP40, PPM2, ARG8, PFK27, MED7,
HRT1, GAS4, YGK3, MDH2, YOL118C, RRI2, MSN1, PAP2, SKM1, SHR5, WSC3, PKH2, HMI1, SPO21, MSH2, HAL9, YOL085C, IRA2, AVO1, MDM20, NUF2, RIB2, MAM3, AIM39, DDR2,
SPE2, RRT8, LDS2, MSE1, OPI10, YOL024W, IFM1, DIS3, ESC8, YOL014W, PLB3, SIN3, DNL4, AUS1, PET127, YOR019W, HSP10, DDL1, AHC1, HST3, BUB3, STI1, EXO1, AKR2, WHI2,
IRC23, TOM6, RSB1, TMC1, VHS3, ASE1, YNG1, MSA1, SGO1, CDC21, UFE1, SKI7, RTS2, BUD21, DIA2, TGL5, WHI5, CMR2, NUP1, RGS2, PFY1, AFI1, ARP8, ELG1, MDM32,
RPB2, PDR5, SLP1, NFI1, MTR10, PNS1, GLN4, FYV12, YOR186W, TUF1, SPR1, PEX27, TOA1, SLK19, LIP5, DED1, PTP2, SPR2, DSC3, RPB8, WTM2, IRC13, HES1, SSP2, DGA1,
ENV9, APC5, OSW1, GPN2, PAC1, RFM1, RDL1, RDL2, MPD1, SNF2, YPK9, TIM18, MUM3, MBF1, BUD7, YOR302W, CPA1, ISW2, SLY41, DGK1, HSH49, FRT1, MYO2, MIP1, UBC11,
CIN1, MEK1, SOG2, MSC6, CIR2, PDE2, PRT1, YOR365C, SCP1, RAD17, GPB1, NDD1, NUD1, YOR387C, FDH1, FEX1, YRF1-7, FEX2, PBI1, KAR9, ACM1, YPL264C, YPL261C, CUB1, THI21,
BBP1, HFI1, VIK1, YAH1, ATG41, YPL245W, IQG1, CIN2, HSP82, YAR1, YPL229W, CET1, PCL8, CBP3, LEA1, PUS1, IPL1, RKM1, PGC1, YIG1, CSM4, ETL1, DDC1, GUP2, TCO89,
CUP9, MEX67, MRX4, MLH3, YPL162C, PET20, KIP2, RAD53, PRP46, PPT2, PXA1, POC4, GIP3, ISU1, ODC1, TBF1, KAP120, SPC29, MEI5, VPS30, DBP1, HOS3, BEM3, YPL113C, PEX25,
CAR1, CQD1, SSE1, MSD1, ATG21, MOT1, RPS9A, YPL080C, GCR1, BTS1, YPL068C, YPL062W, MFM1, GRX5, PDR12, SUR1, LCL1, LGE1, KTR6, ARL3, MNN9, SGF11, SSN3, MRX11, YPL039W,
MET31, PMA2, SRL4, SMA1, SKS1, IRC15, SWI1, LSP1, ULA1, SNF8, HAT1, YPR003C, HAL1, CCL1, ATH1, APL4, CSR2, NTO1, IRC16, PUF2, NHP6A, YPR053C, SMK1, SEC8, TFB4,
BRR1, ARO7, JID1, YPR063C, YPR064W, ROX1, UBA3, ISA2, YPR071W, LTP1, YPR078C, NVJ2, YPR099C, SNT309, RPL11A, FHL1, COG4, ISR1, YTH1, GLD1, DBF20, RRG8, CLB2, CLB5, YPR127W,
ANT1, NAT3, MSS18, CTF4, MEP3, KAR3, URN1, PIN3, CUR1, MMS1, BSP1, DPB2, BET2, SEC23, SMX3, GDB1, RPC82, QCR2, AQY1, HPA2, ARR1, ARR3, YPR202W, YPR203W, COX1,
AI1, AI2, AI3, AI4, AI5_ALPHA, HED1, SNR161, SNR81, SNR82, SNR83, SNR86, COB, BI4, OLI1, COX2, COX3, PEX22, GEM1, PTA1, ERV46, CDC24, CLN3, YAL037W, MTW1, PRP45,
FRT2, LTE1, PMT2, LDS1, DEP1, SWC3, SSA1, EFB1, VPS8, TFC3, RFA1, SEN34, YBL113C, YBL112C, YBL111C, BNA4, BRN1, MRX3, TEL1, HOI1, PET112, NUP170, SSA3, AAR2, KTI11,
AST1, SEF1, PRX1, PTH2, PIN4, PSY4, COR1, YBL044W, ECM13, MRPL16, YBL036C, STU1, RIB1, HEK2, SHE1, YBL029C-A, MCM2, RRN6, FMT1, LAA2, PDR3, NTH2, RCR1, FLR1, GRX7,
KAP104, GAL7, GAL10, FUR4, CHS3, PDX3, SCO1, CHS2, FIG1, GIP1, REB1, REG2, RFS1, CNM1, ECM2, ALG14, YBR071W, RDH54, SLM4, SPT7, TEC1, AAC3, POL30, DPB11, SIP4,
ARG3, TAX4, ICS3, NET1, SMC3, COA3, BNA3, IKS1, ZAP1, PEP8, IRC8, GYP6, YJL043W, KAR2, NFT1, YPR204W, YBR182C-A, YBR298C-A, YCL012C, YCR095W-A, YDR003W-A, SNR19, RDN25-2, SNR17B, YDR169C-A,
CSH1, YEL076C, YEL076C-A, ITS2-1, YER188C-A, YGL007C-A, MIN10, SNR17A, YGL188C-A, SOE1, TLC1, YGR109W-B, YGR109W-A, YGR146C-A, LSO2, SUF10, YGR240C-A, YHL009W-B, YHL015W-A, SNR11, RDN5-6, YHR050W-A, NBL1, YIL134C-A, YIL082W-A,
YIL046W-A, CMI7, YIR018C-A, MCO6, YJL113W, LSO1, SNR14, YKL068W-A, TAR1, YLR154C-G, RRT15, SNR189, NME1, EMT3, YMR001C-A, YML100W-A, TRN1, GIP2, YMR230W-A, SNR10, SNR18, EMT2, YNL042W-B, YOL166W-A, MIP6,
YOL019W-A, YOR072W-B, SNR13, YOR161C-C, ITS1-1, YOR394C-A, YRF1-8, COA2, YPL119C-A, YPL060C-A, LSR1, SPO24, TRT2, YBL071C-B, YBR196C-B, YBR072C-A, EMT4, 15S_RRNa, 21S_RRNa, AAP1, SNR24, SNR3, SNR30, SNR31, SNR32,
SNR33, SNR34, SNR35, SNR37, SNR38, SNR39, SNR4, SNR40, SNR42, SNR45, SNR48, SNR49, SNR5, SNR52, SNR54, SNR6, SNR62, SNR67, SNR7-L, SNR7-S, SNR73, SNR76, SNR77, SNR78, SNR8,
SNR9, SUF11, SUF2, SUF8, SUF9, SUP11, SUP19, SUP2, SUP4, SUP5, SUP51, SUP56, SUP6, SUP61, SUP7, YLR412C-A, YNCH0006C, YNCG0030C, YNCP0007C, YNCB0016W, YNCD0012W, YNCI0008C, YNCI0010C, YNCJ0012W, YNCJ0013C,
YNCO0019W, YNCE0012W, YNCE0018W, YNCK0005C, YNCM0010W, YNCP0004C, YNCF0005C, YNCG0020C, YNCH0010C, YNCP0008C, YNCP0011C, YNCE0004C, YNCF0008C, YNCG0039W, YNCG0043C, SUF23, YNCP0009W, YNCE0013W, YNCE0021C, YNCG0003C, YNCG0011W, YNCD0017W, YNCL0033C, YNCE0009C, YNCI0007C,
YNCJ0018W, YNCK0007W, YNCM0025C, YNCD0003W, YNCG0004W, YNCG0029C, YNCK0021W, YNCL0047W, YNCO0016W, YNCP0017C, YNCD0031C, YNCG0008W, YNCK0016W, YNCL0034W, YNCM0027W, YNCN0007W, YNCG0028W, YNCB0012W, YNCK0003W, YNCO0005W, YNCO0018W, YNCL0001W, YNCO0011W, YNCO0031W, YNCL0009C,
YNCD0013C, YNCJ0008W, YNCK0017W, YNCL0007W, YNCB0015W, YNCD0011W, YNCG0038C, YNCG0032W, YNCJ0011W, YNCJ0014C, YNCK0006C, YNCB0006W, YNCD0019C, YNCG0025C, YNCJ0023C, YNCF0009C, YNCO0008W, SUP16, YNCC0014W, YNCI0002W, YNCE0026W, YNCG0002C, YNCK0014W, YNCL0036C, YNCM0021C,
YNCM0023C, YNCM0029C, YNCO0021C, YNCH0016C, YNCD0007C, YNCG0009C, YNCG0042C, YNCJ0019C, YNCK0010W, YNCM0022C, YNCP0001C, YNCD0024C, NAG1, RPM1, RPR1, SCR1, SRG1, PLS1, SNR85, RUF21, MEO1, RDN5-1, MIN7, YDL007C-A, YDL022C-A,
CMI8, YER145C-A, DPC13, YIL105W-A, MIN9, DPC7, YNCL0039W, RDN5-2, RDN5-3, RDN5-4, RDN5-5, RDN25-1
